Vapar_5644 regulon
Variovorax paradoxus S110, RegPrecise 3

Regulator family: GntR/MocR
Regulator locus tag: Vapar_5644
Regulog: Vapar_5644 - Comamonadaceae
Regulator type: Transcription factor
Size: 2 genes in 1 operons
Method: comparative genomics reconstruction; positions are relative to the first gene's start codon

Regulated operons:
- PF01370-PF07883. Site: TCATGGCCCATT-(12)-TCTTGGCTCTTT-(2)-AATGGTGCATCG at -91 (score 13.3). Genes: PF01370 (Vapar_5643): NAD-dependent epimerase/dehydratase; PF07883 (Vapar_5642): Cupin 2 conserved barrel domain protein.
